Text mining of the figure suggests these Homo sapiens genes: BCR, IL4, TLR4, CD14, CD19, CD40, LYN, SYK, BTK, PLCG2, CXCL13, CXCR5

Caption: p110δ PI3K pathway in B cells. Engagement of BCRs by antigen induces the phosphorylation of ITAMs in the cytoplasmic tails of Ig-α and Ig-β by Lyn leading to recruitment and activation of Syk via ITAMs and to initiation of downstream signaling cascade. Tyrosine phosphorylation of the co-receptor CD19 and BCAP recruits p110δ PI3K through SH2 interactions leading to production of PI(3,4,5)P3 which recruits PH-domain containing proteins such as Akt, Btk, and PLCγ2. Akt controls the activity of multiple signaling molecules and pathways such as the mTORC1, GSK-3, and the NF-kB pathway. Btk phosphorylates and activates PLCγ2 which then catalyzes the hydrolysis of PI(4,5)P2 yielding I(3,4,5)P3 and diacylglycerol (DAG). I(3,4,5)P3 initiates Ca2+ mobilization and DAG induces the activation of protein kinase C (PKC) isoforms. The p110δ PI3K also functions downstream of the cytokine receptors BAFFR and IL6R, which are activated by BAFF and IL-6, respectively, derived from lymphoid stromal cells, and downstream of the IL4R which is activated by IL-4 derived from T cells. Chemokine receptors (CXCR5) and co-stimulatory receptors (CD40, TLRs) also induce the activation of p110δ PI3K in B cells.
Paper: p110δ PI3 kinase pathway: emerging roles in cancer. Niki Tzenaki, et al. Front Oncol. 2013;3:40. PMC3585436, F3
Pathway figure: p110D PI3K pathway in B cells
